Reaction: 1-tetradecanoyl-2-9-octadecenoyl-sn-glycerol-3-phosphate (MNXM1093517) + ethanolamine (MNXM218) = Phosphatidylethanolamine(14:0/18:1(9Z)) (MNXM1093838) + H2O (WATER)
Not balanced or not checked.
Compounds:
- 1-tetradecanoyl-2-9-octadecenoyl-sn-glycerol-3-phosphate (MNXM1093517; biggM:pa1401819Z)
- ethanolamine (MNXM218; chebi:57603), C2H8NO, charge 1, SMILES [NH3+]CCO
- Phosphatidylethanolamine(14:0/18:1(9Z)) (MNXM1093838; biggM:pe1401819Z)
- H2O (WATER; mnx:WATER), H2O, charge 0, SMILES [H]O[H]

The same reaction in each source database:
- BiGG: Ethanolamine + H+ + 1-tetradecanoyl-2-9-octadecenoyl-sn-glycerol-3-phosphate = H2O H2O + Phosphatidylethanolamine(14:0/18:1(9Z))

Names: Phospholipase D (14:0/18:1(9Z)) (phosphatidylethanolamine)

Source identifiers: BiGG PLDPE_MYRS_OLE_c
MetaNetX MNXR162232
